Pathway figure: Schematic presentation of molecular mechanisms by which acidosis controls the mTORC1 and eEF2K pathway to shut down protein synthesis and aid cancer cell survival
Paper: Molecular Mechanism for the Control of Eukaryotic Elongation Factor 2 Kinase by pH: Role in Cancer Cell Survival. Jianling Xie, et al. Mol Cell Biol. 2015 May;35(10):1805-1824. PMC4405647, F13
Candidate Homo sapiens genes, from OCR of the figure and alias matching: TSC2, TSC1, RHEB, EEF2K

Caption: Schematic presentation of molecular mechanisms by which acidosis controls the mTORC1 and eEF2K pathway to shut down protein synthesis and aid cancer cell survival. Arrows, positive effects or activation; solid “T” lines, inhibition; dotted “T” lines, inhibitory effect that is alleviated upon upstream inhibition.
